Reaction: lycorine (MNXM19118) = 4'-O-methylnorbelladine (MNXM4996)
Not balanced or not checked.

The same reaction in each source database:
- ModelSEED: 4'-O-Methylnorbelladine = Lycorine

Names: R08438

Source identifiers: ModelSEED rxn15737
MetaNetX MNXR173561
